Type: chemical
Organism: Homo sapiens

Targets:
- [this chemical] up-regulates the activity of CYP2B6 by chemical activation. PMID 18285471
- [this chemical] down-regulates the activity of CYP3A4 by chemical inhibition. PMID 18285471
- [this chemical] down-regulates the activity of UGT1A1 by chemical inhibition. PMID 21030469

Regulator: ritonavir
Identifier: CHEBI:45409